MNXR130783: beta-lactamase

Reaction: DU-66881a (MNXM167672) + H2O (WATER) = Substituted beta-amino acid (MNXM740674)
Not balanced or not checked.
Compounds:
- DU-66881a (MNXM167672; sabiorkM:26972)
- H2O (WATER; mnx:WATER), H2O, charge 0, SMILES [H]O[H]
- Substituted beta-amino acid (MNXM740674; sabiorkM:6865)
EC numbers: 3.5.2.6 (beta-lactamase)

The same reaction in each source database:
- SABIO-RK 11772: H2O + DU-66881a = Substituted beta-amino acid
